estradiol-17 beta-benzoate
Ovis aries, Comparative Toxicogenomics Database, MeSH C010452

Estradiol-17 beta-benzoate affects the expression of mRNA:
- FGF10, FGF7, FGFR2, HGF, IGF1, IGF1R, IGF2, MET, PRLR (PMID 15059950)

Estradiol-17 beta-benzoate results in decreased expression of mRNA:
- GSTM3, IGFBP3, OAS1, TMBIM6 (PMID 15972882)
